MetaCyc pathway: D-arabinose degradation I

5 reactions in ModelSEED biochemistry, ordered through shared intermediates.

1. rxn01152 | D-arabinose aldose-ketose-isomerase | D-Arabinose <=> D-Ribulose | EC 5.3.1.3; dG'0 1.2 +/- 0.3 kcal/mol (openTECR)
2. rxn19445 | DARABKIN-RXN.c | ATP + D-Ribulose <=> ADP + H+ + D-ribulose-1-P | dG'0 -5.7 +/- 0.6 kcal/mol (eQuilibrator)
3. rxn19443 | DARABALDOL-RXN.c | D-ribulose-1-P <=> Glycerone-phosphate + Glycolaldehyde | dG'0 2.8 +/- 0.5 kcal/mol (eQuilibrator)
4. rxn00979 | glycolaldehyde:NAD+ oxidoreductase | H2O + NAD + Glycolaldehyde => NADH + 2 H+ + Glycolate | EC 1.2.1.21; dG'0 -13.7 +/- 0.7 kcal/mol (eQuilibrator)
5. rxn19444 | D-arabinose ketol-isomerase | D-ARABINOSE <=> D-Ribulose | EC 5.3.1.3; dG'0 2.5 +/- 0.5 kcal/mol (eQuilibrator)

Classes: D-arabinose Degradation; Sugar Alcohol Degradation; Sugar Degradation; Sugar Derivative Degradation; Carbohydrate Degradation; Secondary Metabolite Degradation; Degradation/Utilization/Assimilation

Contained in: superpathway of pentose and pentitol degradation